(16R)-ent-kauran-16,19-diol (cpd47856) in ModelSEED biochemistry

formula C20H34O2, charge 0, mass 306.487; SMILES C[C@@]1(CO)CCC[C@]2(C)[C@@H]1CC[C@@]13C[C@@H](CC[C@H]12)[C@](C)(O)C3; InChIKey XZESVXVYTBMYCR-WVMNWVHYSA-N

MetaCyc CPD-23583

Formed in:
- (16R)-ent-kauran-16-ol => (16R)-ent-kauran-16,19-diol (rxn57401)
Consumed in:
- (16R)-ent-kauran-16,19-diol => (16R)-hydroxy-ent-kauran-19-oate (rxn60301)